Gm12606 Wincr1 PMID:29209359
GO-CAM causal activity model. Organism: Mus musculus.

Activities in causal order:
1. molecular function not specified
   part of: canonical Wnt signaling pathway [PMID 29209359]
   is causally upstream of, positive effect (+) step 2 (Wincr1 activity) [direct assay: PMID 29209359]
2. activity of Wincr1 [direct assay, mutant phenotype: PMID 29209359]
   is causally upstream of, negative effect (-) step 3 (gene expression)
3. gene expression
   input: Col1a1 [PMID 29209359]
   is causally upstream of, negative effect (-) cell migration
4. canonical Wnt signaling pathway
   is causally upstream of, positive effect (+) step 5 (Gm12606 activity) [direct assay: PMID 29209359]
5. activity of Gm12606 [direct assay: PMID 29209359]
6. canonical Wnt signaling pathway
   is causally upstream of, positive effect (+) step 7 (Wincr1 activity) [direct assay: PMID 29209359]
7. activity of Wincr1 [direct assay, mutant phenotype: PMID 29209359]
   is causally upstream of or within, positive effect (+) step 8 (gene expression) [direct assay, mutant phenotype: PMID 29209359]
8. gene expression
   input: Mmp10 [PMID 29209359]
   is causally upstream of, negative effect (-) cell migration [direct assay: PMID 29209359]

Gene products: Col1a1, Gm12606, Mmp10, Wincr1